Histamine biosynthesis in Homo sapiens (Human)

Class: Amine and polyamine biosynthesis

Sub-pathway: histamine from L-histidine
Step 1 of 1: Histidine decarboxylase, gene HDC, UniProt P19113, EC 4.1.1.22
  L-histidine + H(+) = histamine + CO2 [RHEA:20840] PMID:22767596
  Cofactors: pyridoxal 5'-phosphate
  Function: Catalyzes the biosynthesis of histamine from histidine.
